Curated chemical-gene interactions, Comparative Toxicogenomics Database
Organism: organism not stated

Interactions in context:
- TRPV1 protein results in increased susceptibility to the compound (PMID 22466128)

Effects on cell and tissue processes:
- the compound affects activation of phospholipase A2 activity (PMID 8836877)

Compound: Melitten (MeSH D008555)
